MOXD1 (Homo sapiens): relations recorded in Recon X
Pathway Commons derived these pairs by rule from the database's reactions. Any PMIDs belong to those reactions, and may not test the pair.

MOXD1 catalyses a step that follows the step catalysed by GLRX [PMID 11297543]; PRDX6 [PMID 9164836]; SLC22A2 [PMID 12883891]; SLC22A3 [PMID 12883891]; SLC23A1 [PMID 10471399, 10556483, 10556521, 10631088, 11396616, 15705056 and 2 more]; SLC6A2 [PMID 12719981]; SLC6A3 [PMID 12719981].
MOXD1 catalyses a step that precedes the step catalysed by AOC2 [PMID 8920635, 9653080, 15035803]; AOC3 [PMID 8920635, 9653080, 15035803]; COMT; COMTD1; GLRX [PMID 11297543]; MAOA [PMID 8920635, 9653080, 15035803]; MAOB [PMID 8920635, 9653080, 15035803]; PNMT; SLC18A2 [PMID 12827358, 15383652]; SLC22A2 [PMID 12883891]; SLC22A3 [PMID 12883891]; SLC2A1 [PMID 2656669, 3170580, 8504756, 9230074, 10421229, 12750891 and 1 more]; SLC2A3 [PMID 2656669, 3170580, 8504756, 9230074, 10421229, 12750891 and 1 more]; SLC2A4 [PMID 2656669, 3170580, 8504756, 9230074, 10421229, 12750891 and 1 more]; SLC6A2 [PMID 12719981]; SLC6A3 [PMID 12719981].
MOXD1 controls consumption of L-ascorbate; dopaminium(1+).
MOXD1 controls production of dehydroascorbide(1-); noradrenaline.